Organism: Homo sapiens

Regulation collected from pathway and interaction resources:
- Binding partners, no direction known: DAZAP2 [HuRI, IntAct; PMID 32296183]

Intercellular roles and location: intracellular

Target: CELF5
Identifier: Q8N6W0
Protein name: CUGBP Elav-like family member 5